MNXR173357: poly-cis-Polyprenyl-diphosphate:isopentenyl-diphosphate polyprenylcistransferase

Reaction: diphosphate + Rubber = isopentenyl diphosphate
Not balanced or not checked.
Compounds:
- diphosphate (MNXM11; chebi:33019), HO7P2, charge -3, SMILES [H]OP(=O)([O-])OP(=O)([O-])[O-]
- Rubber (MNXM736692; seedM:cpd12077)
- isopentenyl diphosphate (MNXM83; chebi:128769), C5H9O7P2, charge -3, SMILES C=C(C)CCOP(=O)([O-])OP(=O)([O-])[O-]
EC numbers: 2.5.1.20 (rubber cis-polyprenylcistransferase)

The same reaction in each source database:
- ModelSEED rxn15434 (poly-cis-Polyprenyl-diphosphate:isopentenyl-diphosphate polyprenylcistransferase; R03917): Isopentenyldiphosphate = PPi + H+ + Rubber
